Metabolic pathways (SABIO-RK pathway) (part 2 of 16)

186. O2 + 3,4-Dihydroxy-9,10-secoandrosta-1,3,5(10)-triene-9,17-dione <-> 3-Hydroxy-5,9,17-trioxo-4,5:9,10-disecoandrosta-1(10),2-dien-4-oate
   3,4-dihydroxy-9,10-secoandrosta-1,3,5(10)-triene-9,17-dione 4,5-dioxygenase (EC 1.13.11.25): Mycobacterium tuberculosis
187. 2 H2O + NADP+ + Stylopine <-> H+ + NADPH + O2 + (S)-Cheilanthifoline
188. S-Adenosyl-L-methionine + Stylopine <-> S-Adenosyl-L-homocysteine + (S)-cis-N-Methylstylopine
189. NADP+ + 5,6,8,14-Tetradehydro-3,6-dimethoxy-17-methyl-morphinan-4,7-diol <-> H+ + NADPH + Salutaridine
190. Acetyl-CoA + 5,6,8,14-Tetradehydro-3,6-dimethoxy-17-methyl-morphinan-4,7-diol <-> Coenzyme A + 7-O-Acetylsalutaridinol
191. H+ + NADPH + O2 + Protopine <-> H2O + NADP+ + 6-Hydroxyprotopine
   protopine 6-monooxygenase (EC 1.14.14.98): Eschscholzia californica CYP82N2v2 (F2Z9C1)
192. H+ + NADPH + O2 + Dihydrochelirubine <-> H2O + NADP+ + 12-Hydroxydihydrochelirubine
193. NAD+ + (S)-3-Hydroxytetradecanoyl-CoA <-> NADH + H+ + 3-Oxotetradecanoyl-CoA
   long-chain-3-hydroxyacyl-CoA dehydrogenase (EC 1.1.1.211): Homo sapiens HADHA (P40939)
194. (S)-3-Hydroxytetradecanoyl-CoA <-> H2O + trans-Tetradec-2-enoyl-CoA
   enoyl-CoA hydratase (EC 4.2.1.17): Bos taurus ECHS1 (Q58DM8); Homo sapiens ECHS1 (P30084)
195. NAD+ + (S)-3-Hydroxyoctanoyl-CoA <-> NADH + H+ + 3-Oxooctanoyl-CoA
   3-hydroxyacyl-CoA dehydrogenase (EC 1.1.1.35): Homo sapiens HSD17B10 (Q99714); Rattus norvegicus
   long-chain-3-hydroxyacyl-CoA dehydrogenase (EC 1.1.1.211): Homo sapiens HADHA (P40939)
196. (S)-3-Hydroxyoctanoyl-CoA <-> H2O + trans-Oct-2-enoyl-CoA
   enoyl-CoA hydratase (EC 4.2.1.17): Bos taurus ECHS1 (Q58DM8); Homo sapiens ECHS1 (P30084), HADHA (P40939), EHHADH (Q08426)
   inhibitors (-): Crotonoyl-CoA
197. NAD+ + (S)-3-Hydroxyhexanoyl-CoA <-> NADH + H+ + 3-Oxohexanoyl-CoA
   3-hydroxyacyl-CoA dehydrogenase (EC 1.1.1.35): Rattus norvegicus
198. (S)-3-Hydroxyhexanoyl-CoA <-> H2O + trans-Hex-2-enoyl-CoA
   enoyl-CoA hydratase (EC 4.2.1.17): Bos taurus ECHS1 (Q58DM8); Homo sapiens ECHS1 (P30084), HADHA (P40939), EHHADH (Q08426)
   short-chain-enoyl-CoA hydratase (EC 4.2.1.150): Clostridium acetobutylicum crt (P52046)
199. NADP+ + Decanoyl-CoA <-> H+ + NADPH + trans-Dec-2-enoyl-CoA
   trans-2-enoyl-CoA reductase (NADPH) (EC 1.3.1.38): Bos taurus MECR (Q7YS70); Cavia porcellus PECR (Q9JIF5); Homo sapiens; Rattus norvegicus
   enoyl-[acyl-carrier-protein] reductase (NADPH) (EC 1.3.1.104): Homo sapiens MECR (Q9BV79)
   activators (+): Bovine serum albumin
200. Acetyl-CoA + Decanoyl-CoA <-> Coenzyme A + 3-Oxododecanoyl-CoA
   acetyl-CoA C-acyltransferase (EC 2.3.1.16): Helianthus annuus Q6W6X6
201. FAD + Decanoyl-CoA <-> FADH2 + trans-Dec-2-enoyl-CoA
   medium-chain-acyl-CoA dehydrogenase (EC 1.3.8.7): Homo sapiens ACADM (P11310); Rattus norvegicus Acadm (P08503)
   long-chain-acyl-CoA dehydrogenase (EC 1.3.8.8): Rattus norvegicus Acadl (P15650)
   activators (+): Electron-transferring flavoprotein; Phenazine methosulfate
202. H2O + 3alpha,7alpha-Dihydroxy-5beta-cholest-24-enoyl-CoA <-> 3alpha,7alpha,24-Trihydroxy-5beta-cholestanoyl-CoA
203. NAD+ + 3alpha,7alpha,12alpha,24-Tetrahydroxy-5beta-cholestanoyl-CoA <-> NADH + H+ + 3alpha,7alpha,12alpha-Trihydroxy-5beta-24-oxocholestanoyl-CoA
204. 3alpha,7alpha,12alpha,24-Tetrahydroxy-5beta-cholestanoyl-CoA <-> H2O + 3alpha,7alpha,12alpha-Trihydroxy-5beta-cholest-24-enoyl-CoA
205. H2O + O2 + 5-Hydroxykynurenamine <-> H2O + NH3 + H2O2 + 4,6-Dihydroxyquinoline
206. CO2 + 5-Hydroxykynurenamine <-> 5-Hydroxykynurenine
207. NADP+ + (R)-3-Hydroxyhexanoyl-[acp] <-> H+ + NADPH + 3-Oxohexanoyl-[acp]
208. (R)-3-Hydroxyhexanoyl-[acp] <-> H2O + trans-Hex-2-enoyl-[acp]
   3-hydroxyoctanoyl-[acyl-carrier-protein] dehydratase (EC 4.2.1.59): Spinacia oleracea
209. NAD+ + Octanoyl-[acp] <-> NADH + H+ + trans-Oct-2-enoyl-[acp]
   enoyl-[acyl-carrier-protein] reductase (NADH) (EC 1.3.1.9): Spinacia oleracea
210. NADP+ + Octanoyl-[acp] <-> H+ + NADPH + trans-Oct-2-enoyl-[acp]
211. Malonyl-[acyl-carrier protein] + Octanoyl-[acp] <-> CO2 + Holo-[acyl-carrier protein] + 3-Oxodecanoyl-[acp]
   beta-ketoacyl-acyl-carrier-protein synthase I (EC 2.3.1.41): Homo sapiens OXSM (Q9NWU1)
212. (R)-3-Hydroxydodecanoyl-[acp] <-> H2O + trans-Dodec-2-enoyl-[acp]
   3-hydroxyoctanoyl-[acyl-carrier-protein] dehydratase (EC 4.2.1.59): Spinacia oleracea
213. NADP+ + (R)-3-Hydroxydodecanoyl-[acp] <-> H+ + NADPH + 3-Oxododecanoyl-[acp]
214. Iridotrial <-> Deoxyloganin
215. H2O + Poly-beta-hydroxybutyrate <-> ((R)-3-Hydroxybutanoyl)(n-2) + (R)-3-((R)-3-Hydroxybutanoyloxy)butanoate
216. trans-O-Hydroxybenzylidenepyruvate <-> 2-Hydroxychromene-2-carboxylate
217. NAD+ + cis-2,3-Dihydro-2,3-dihydroxybiphenyl <-> NADH + H+ + Biphenyl-2,3-diol
218. O2 + 6-Deoxyerythronolide B <-> Erythronolide B
219. NAD+ + H2O + Chloroacetaldehyde <-> NADH + H+ + Chloroacetic acid
   aldehyde dehydrogenase (NAD+) (EC 1.2.1.3): Equus caballus ALDH2 (P12762)
220. NAD+ + 1,6-Dihydroxy-5-methylcyclohexa-2,4-dienecarboxylate <-> NADH + H+ + CO2 + 2,3-Dihydroxytoluene
221. NAD+ + 2-Methylbenzyl alcohol <-> NADH + H+ + 2-Methylbenzaldehyde
222. NAD+ + Coenzyme A + Ethylene oxide <-> NADH + H+ + Acetyl-CoA
223. NAD+ + Styrene cis-glycol <-> NADH + H+ + 3-Vinylcatechol
224. H2O + cis-1,3-Dichloropropene <-> HCl + cis-3-Chloro-2-propene-1-ol
225. gamma-Hexachlorocyclohexane <-> HCl + gamma-Pentachlorocyclohexene
226. NAD+ + 3,6-Dichloro-cis-1,2-dihydroxycyclohexa-3,5-diene <-> NADH + H+ + 3,6-Dichlorocatechol
227. H+ + NADPH + O2 + 4-Chlorophenol <-> H2O + NADP+ + 4-Chlorocatechol
228. O2 + 2-Oxoglutarate + Proclavaminic acid <-> 2 H2O + CO2 + Succinate + Dihydroclavaminic acid
229. H2O + cis-2-Chloro-4-carboxymethylenebut-2-en-1,4-olide <-> 2-Chloromaleylacetate
230. cis-2-Chloro-4-carboxymethylenebut-2-en-1,4-olide <-> trans-2-Chloro-4-carboxymethylenebut-2-en-1,4-olide
231. 2 S-Adenosyl-L-methionine + dTDP-3-amino-3,4,6-trideoxy-alpha-D-glucose <-> 2 S-Adenosyl-L-homocysteine + dTDP-3-dimethylamino-3,4,6-trideoxy-D-glucose
232. H2O + Biuret <-> NH3 + Urea-1-carboxylate
   biuret amidohydrolase (EC 3.5.1.84): Rhizobium leguminosarum biuH (Q1M7F4)
233. ATP + Coenzyme A + Cyclohexane-1-carboxylate <-> Diphosphate + AMP + Cyclohexane-1-carboxyl-CoA
234. Undecaprenyl phosphate + UDPMurAc(oyl-L-Ala-D-gamma-Glu-L-Lys-D-Ala-D-Ala) <-> UMP + MurAc(oyl-L-Ala-D-gamma-Glu-L-Lys-D-Ala-D-Ala)-diphospho-undecaprenol
   phospho-N-acetylmuramoyl-pentapeptide-transferase (EC 2.7.8.13): Bacillus subtilis mraY (Q03521)
   inhibitors (-): Tunicamycin
235. Undecaprenyl phosphate + UDP-N-acetylmuramoyl-L-alanyl-D-glutamyl-6-carboxy-L-lysyl-D-alanyl-D-alanine <-> UMP + Undecaprenyl-diphospho-N-acetylmuramoyl-L-alanyl-D-glutamyl-meso-2,6-diaminopimeloyl-D-alanyl-D-alanine
236. CTP + 2-C-Methyl-D-erythritol 4-phosphate <-> Diphosphate + 4-(Cytidine 5'-diphospho)-2-C-methyl-D-erythritol
   2-C-methyl-D-erythritol 4-phosphate cytidylyltransferase (EC 2.7.7.60): Arabidopsis thaliana; Escherichia coli ispD (Q46893), ispD (Q8FEJ5), ispD (Q8X7Y4)
   inhibitors (-): D-Erythritol 1-phosphate
   cofactors: Mg2+
237. NADP+ + 2-C-Methyl-D-erythritol 4-phosphate <-> H+ + NADPH + 1-Deoxy-D-xylulose 5-phosphate
   1-deoxy-D-xylulose-5-phosphate reductoisomerase (EC 1.1.1.267): Escherichia coli dxr (P45568)
   inhibitors (-): (4S,5R)-3-Oxo-4,5-dihydroxyhex-6-yl phosphate; 1,1,1-Trifluoro-1-deoxy-D-xylulose 5-phosphate; 1,1-Difluoro-1-deoxy-D-xylulose 5-phosphate
   cofactors: Co2+; CoCl2; Magnesium chloride; Mg2+; Mn2+; MnCl2
238. S-Adenosyl-L-methionine + N-Acetyl-N6,N6,O-tridemethylpuromycin-5'-phosphate <-> S-Adenosyl-L-homocysteine + N-Acetyl-N6,O-didemethylpuromycin-5'-phosphate
239. NADP+ + 5alpha-Cholest-7-en-3beta-ol <-> H+ + NADPH + 5alpha-Cholesta-7,24-dien-3beta-ol
240. H+ + NADPH + O2 + 5alpha-Cholest-7-en-3beta-ol <-> 2 H2O + NADP+ + Cholesta-5,7-dien-3beta-ol
241. 5alpha-Cholest-7-en-3beta-ol <-> 5alpha-Cholest-8-en-3beta-ol
242. 2 H2O + NH3 + 6 Ferricytochrome c <-> 7 H+ + 6 Ferrocytochrome c + Nitrite
243. O2 + 2-Oxoglutarate + Leucocyanidin <-> H2O + CO2 + Succinate + Taxifolin
244. NADP+ + Leucocyanidin <-> H+ + NADPH + Taxifolin
245. H+ + NADPH + O2 + (S)-N-Methylcoclaurine <-> H2O + NADP+ + 3'-Hydroxy-N-methyl-(S)-coclaurine
   N-methylcoclaurine 3'-monooxygenase (EC 1.14.14.102): Eschscholzia californica CYP80B1 (O64899)
246. H2O + Acceptor + Ethylbenzene <-> Reduced acceptor + (S)-1-Phenylethanol
247. S-Adenosyl-L-methionine + 3'-Demethylstaurosporine <-> S-Adenosyl-L-homocysteine + Staurosporine
248. Protein N-phosphohistidine + D-Sorbitol <-> Protein histidine + D-Sorbitol 6-phosphate
249. Protein N-phosphohistidine + L-Sorbose <-> Protein histidine + Sorbose 1-phosphate
   protein-Npi-phosphohistidine---L-sorbose phosphotransferase (EC 2.7.1.206): Klebsiella pneumoniae sorB (P37081)
250. Protein N-phosphohistidine + Sorbitol <-> Protein histidine + D-Sorbitol 6-phosphate
251. Protein N-phosphohistidine + D-Mannitol <-> D-Mannitol 1-phosphate + Protein histidine
   protein-Npi-phosphohistidine---D-mannitol phosphotransferase (EC 2.7.1.197): Escherichia coli mtlA (P00550)
   activators (+): Phosphoenolpyruvate
252. Protein N-phosphohistidine + D-Fructose <-> D-Fructose 1-phosphate + Protein histidine
   protein-Npi-phosphohistidine---D-fructose phosphotransferase (EC 2.7.1.202): Escherichia coli fruB (P17127), fruA (P20966); Salmonella typhimurium
253. alpha-Lactose + Protein N-phosphohistidine <-> Protein histidine + Lactose 6-phosphate
254. Protein N-phosphohistidine + Lactose <-> Protein histidine + Lactose 6-phosphate
   protein-Npi-phosphohistidine---lactose phosphotransferase (EC 2.7.1.207): Lactococcus lactis subsp. lactis
255. Protein N-phosphohistidine + D-Mannose <-> D-Mannose 6-phosphate + Protein histidine
   protein-Npi-phosphohistidine---D-mannose phosphotransferase (EC 2.7.1.191): Salmonella typhimurium; Streptococcus pyogenes Q48WG5
256. Protein N-phosphohistidine + D-Glucose <-> alpha-D-Glucose 6-phosphate + Protein histidine
   protein-Npi-phosphohistidine---D-glucose phosphotransferase (EC 2.7.1.199): Lactococcus lactis subsp. lactis; Salmonella typhimurium; Streptococcus pyogenes Q48WG5
257. Protein N-phosphohistidine + Galactitol <-> Protein histidine + D-Galactitol 1-phosphate
258. Vindoline + Catharanthine <-> 3',4'-Anhydrovinblastine
259. NAD+ + H2O + D-Lactaldehyde <-> NADH + H+ + D-Lactate
   aldehyde dehydrogenase (NAD+) (EC 1.2.1.3): Capra hircus
   inhibitors (-): Glyceraldehyde 3-phosphate; Methylglyoxal
260. NAD+ + D-Lactaldehyde <-> NADH + H+ + Methylglyoxal
261. L-allo-Threonine <-> Glycine + Acetaldehyde
   glycine hydroxymethyltransferase (EC 2.1.2.1): Geobacillus stearothermophilus glyA (Q7SIB6); Oryctolagus cuniculus SHMT1 (P07511); Ovis aries SHMT1 (P35623); Plasmodium vivax A5K8L9; Rattus norvegicus Shmt2 (Q5U3Z7), Shmt1 (Q6TXG7)
   L-allo-threonine aldolase (EC 4.1.2.49): Escherichia coli glyA (P0A825)
   inhibitors (-): Glycine; L-Alanine; L-Cysteine; L-Phenylalanine; L-Serine; L-Threonine; beta-Alanine
   cofactors: Pyridoxal phosphate
262. Gibberellin A12 <-> Gibberellin A53
263. dTDP-L-mycarose + Demethyllactenocin <-> dTDP + Demethylmacrocin
264. H+ + NADPH + O2 + 8,8a-Deoxyoleandolide <-> H2O + NADP+ + Oleandolide
265. dTDP-D-desosamine + 10-Deoxymethynolide <-> dTDP + YC-17
266. S-Adenosyl-L-methionine + Avermectin B1a aglycone <-> S-Adenosyl-L-homocysteine + Avermectin A1a aglycone
267. dTDP-L-oleandrose + Avermectin B1a aglycone <-> dTDP + Avermectin B1a monosaccharide
268. S-Adenosyl-L-methionine + Avermectin B1b aglycone <-> S-Adenosyl-L-homocysteine + Avermectin A1b aglycone
269. dTDP-L-oleandrose + Avermectin B1b aglycone <-> dTDP + Avermectin B1b monosaccharide
270. dTDP-L-oleandrose + Avermectin A1b monosaccharide <-> dTDP + Avermectin A1b
271. dTDP-L-oleandrose + Avermectin A1a aglycone <-> dTDP + Avermectin A1a monosaccharide
272. dTDP-L-oleandrose + Avermectin A1a monosaccharide <-> dTDP + Avermectin A1a
273. dTDP-L-oleandrose + Avermectin B1a monosaccharide <-> dTDP + Avermectin B1a
274. dTDP-L-oleandrose + Avermectin A1b aglycone <-> dTDP + Avermectin A1b monosaccharide
275. dTDP-L-oleandrose + Avermectin B1b monosaccharide <-> dTDP + Avermectin B1b
276. Phytosphingosine + C26-CoA <-> Coenzyme A + Phytoceramide
277. S-Adenosyl-L-methionine + dTDP-3-amino-2,3,6-trideoxy-D-threo-hexopyranos-4-ulose <-> S-Adenosyl-L-homocysteine + dTDP-3-amino-2,3,6-trideoxy-C-methyl-D-erythro-hexopyranos-4-ulose
278. S-Adenosyl-L-methionine + Nogalonic acid <-> H+ + S-Adenosyl-L-homocysteine + Nogalonic acid methyl ester
279. 12-Deoxyaklanonic acid <-> Aklanonic acid
280. S-Adenosyl-L-methionine + 4-Demethylpremithramycinone <-> H+ + S-Adenosyl-L-homocysteine + Premithramycinone
281. NAD+ + cis-3-(3-Carboxyethenyl)-3,5-cyclohexadiene-1,2-diol <-> NADH + H+ + trans-2,3-Dihydroxycinnamate
282. 2-Hydroxy-2,3-dihydrogenistein <-> H2O + Genistein
283. CO2 + 2-Acetolactate <-> 2 Pyruvate
   acetolactate synthase (EC 2.2.1.6): Arabidopsis thaliana ALS (P17597); Escherichia coli ilvM (P0ADG1), gcl (P0AEP7), ilvG (P0DP90); Lactococcus lactis subsp. lactis; Nicotiana tabacum ALS SURB (P09114), ALS SURA (P09342)
   inhibitors (-): L-Isoleucine; L-Leucine; L-Valine
   cofactors: FAD; Mg2+; Thiamine diphosphate
284. O2 + L-Ascorbate + 3,4-Dihydroxyphenethylamine <-> H2O + L-Noradrenaline + Dehydroascorbate
   dopamine beta-monooxygenase (EC 1.14.17.1): Gallus gallus
285. H2O + P1,P3-Bis(5'-adenosyl) triphosphate <-> ADP + AMP
   nucleoside-triphosphate diphosphatase (EC 3.1.4.1 3.6.1.9): Homo sapiens ENPP1 (P22413), ENPP2 (Q13822); Rattus norvegicus Enpp3 (P97675)
   bis(5'-adenosyl)-triphosphatase (EC 3.6.1.29): Homo sapiens FHIT (P49789); Saccharomyces cerevisiae
   activators (+): Imidazole
286. H+ + NADPH + O2 + Arachidonate <-> H2O + NADP+ + 19(S)-HETE
287. H+ + NADPH + O2 + Arachidonate <-> H2O + NADP+ + 5,6-EET
288. O2 + Arachidonate <-> 12-HPETE
   arachidonate 12-lipoxygenase (EC 1.13.11.31): Homo sapiens ALOX15 (P16050), ALOX12 (P18054); Sus scrofa ALOX15 (P16469)
   activators (+): 13-HPODE
   inhibitors (-): 11-Thialinoleic acid; Zileuton
289. 2 O2 + Arachidonate <-> Prostaglandin G2
   prostaglandin-endoperoxide synthase (EC 1.14.99.1): Homo sapiens PTGS1 (P23219), PTGS2 (P35354)
   activators (+): Sodium nitroprusside
   cofactors: Heme
290. O2 + Arachidonate <-> 8(S)-HPETE
291. H+ + NADPH + O2 + Arachidonate <-> H2O + NADP+ + 11,12-EET
292. O2 + Arachidonate <-> 12(R)-HPETE
293. H+ + NADPH + O2 + Arachidonate <-> H2O + NADP+ + 14,15-EET
294. O2 + Arachidonate <-> 15-HPETE
   arachidonate 15-lipoxygenase (EC 1.13.11.33): Homo sapiens ALOX15B (O15296), ALOX15 (P16050)
   linoleate 13S-lipoxygenase (EC 1.13.11.12): Glycine max LOX1.1 (P08170)
   activators (+): (9Z,11E)-(13S)-13-Hydroperoxyoctadeca-9,11-dienoate; 13-HPODE; Ca2+
   inhibitors (-): 11-Thialinoleic acid; ATP; Cinnamyl-3,4-dihydroxy-alpha-cyanocinnamate; Eicosatetraynoic acid; Nordihydroguaiaretic acid
   cofactors: Fe2+
295. H+ + NADPH + O2 + Arachidonate <-> H2O + NADP+ + 8,9-EET
296. H+ + NADPH + O2 + Arachidonate <-> H2O + NADP+ + 20-HETE
   long-chain fatty acid omega-monooxygenase (EC 1.14.14.80): Starmerella bombicola cyp52M1 (B8QHP1)
297. O2 + Arachidonate <-> 5-Hydroperoxy-6-trans-8,11,14-cis-eicosatetraenoate
   arachidonate 5-lipoxygenase (EC 1.13.11.34): Homo sapiens ALOX5 (P09917)
298. H2O + 4-Fluoromuconolactone <-> 2-Maleylacetate + HF
   carboxymethylenebutenolidase (EC 3.1.1.45): Pseudomonas reinekei
299. O2 + 2-Oxoglutarate + N6,N6,N6-Trimethyl-L-lysine <-> CO2 + Succinate + 3-Hydroxy-N6,N6,N6-trimethyl-L-lysine
300. Protein + N6,N6,N6-Trimethyl-L-lysine <-> H2O + Protein N6,N6,N6-trimethyl-L-lysine
301. (2S,3R)-3-Hydroxybutane-1,2,3-tricarboxylate <-> Pyruvate + Succinate
   methylisocitrate lyase (EC 4.1.3.30): Aspergillus nidulans mclA (C8V9Y5), mclA (Q599M3); Escherichia coli prpB (P77541); Salmonella typhimurium
   isocitrate lyase (EC 4.1.3.1): Neurospora crassa; Pseudomonas indigofera; Saccharomyces cerevisiae ICL1 (P28240)
   cofactors: Mg2+
302. (2S,3R)-3-Hydroxybutane-1,2,3-tricarboxylate <-> H2O + (Z)-But-2-ene-1,2,3-tricarboxylate
   2-methylisocitrate dehydratase (EC 4.2.1.99): Escherichia coli acnB (P36683)
303. UTP + N-Acetyl-alpha-D-glucosamine 1-phosphate <-> Diphosphate + UDP-N-acetyl-D-glucosamine
   UDP-N-acetylglucosamine diphosphorylase (EC 2.7.7.23): Escherichia coli glmU (P0ACC7)
304. H2O + Trihexosylceramide <-> alpha-D-Galactose + beta-D-Galactosyl-1,4-beta-D-glucosylceramide
   alpha-N-acetylgalactosaminidase (EC 3.2.1.49): Homo sapiens NAGA (P17050)
   alpha-galactosidase (EC 3.2.1.22): Homo sapiens GLA (P06280)
305. NAD+ + H2O + N2-(1-Carboxyethyl)-L-arginine <-> Pyruvate + NADH + H+ + L-Arginine
   D-octopine dehydrogenase (EC 1.5.1.11): Nautilus pompilius
306. NADP+ + Octanoyl-CoA <-> H+ + NADPH + trans-Oct-2-enoyl-CoA
   trans-2-enoyl-CoA reductase (NADPH) (EC 1.3.1.38): Rattus norvegicus
   enoyl-[acyl-carrier-protein] reductase (NADPH) (EC 1.3.1.104): Homo sapiens MECR (Q9BV79)
   inhibitors (-): trans-Hex-2-enoyl-CoA
307. Acetyl-CoA + Octanoyl-CoA <-> Coenzyme A + 3-Oxodecanoyl-CoA
   acetyl-CoA C-acyltransferase (EC 2.3.1.16): Helianthus annuus Q6W6X6; Homo sapiens HADHA (P40939)
308. FAD + Octanoyl-CoA <-> FADH2 + trans-Oct-2-enoyl-CoA
   medium-chain-acyl-CoA dehydrogenase (EC 1.3.8.7): Homo sapiens ACADM (P11310); Rattus norvegicus Acadm (P08503); Sus scrofa ACADM (P41367)
   long-chain-acyl-CoA dehydrogenase (EC 1.3.8.8): Rattus norvegicus Acadl (P15650)
   activators (+): Electron-transferring flavoprotein; Phenazine methosulfate
309. H+ + NADPH + 1-Hydroxy-2-methyl-2-butenyl 4-diphosphate <-> H2O + NADP+ + Isopentenyl diphosphate
310. 2 Electron-transferring flavoprotein + Benzylsuccinyl-CoA <-> 2 Reduced electron-transferring flavoprotein + E-Phenylitaconyl-CoA
311. H2O + Dimethylamine + Electron-transferring flavoprotein <-> Formaldehyde + Methylamine + Reduced electron-transferring flavoprotein
312. Propanoyl-CoA + Electron-transferring flavoprotein <-> Acryloyl-CoA + Reduced electron-transferring flavoprotein
313. H2O + Trimethylamine + Electron-transferring flavoprotein <-> Formaldehyde + Dimethylamine + Reduced electron-transferring flavoprotein
314. Glutaryl-CoA + Electron-transferring flavoprotein <-> CO2 + Crotonoyl-CoA + Reduced electron-transferring flavoprotein
   glutaryl-CoA dehydrogenase (EC 1.3.8.6): Homo sapiens GCDH (Q92947); Sus scrofa
315. Acceptor + Hydrazine <-> Reduced acceptor + Nitrogen
316. NADP+ + 8-[(1R,2R)-3-Oxo-2-{(Z)-pent-2-enyl}cyclopentyl]octanoate <-> H+ + NADPH + (15Z)-12-Oxophyto-10,15-dienoate
317. (R)-2,3-Dihydroxy-3-methylpentanoate <-> H2O + (S)-3-Methyl-2-oxopentanoate
318. NADP+ + (R)-2,3-Dihydroxy-3-methylpentanoate <-> H+ + NADPH + (R)-3-Hydroxy-3-methyl-2-oxopentanoate
319. H2O + NADP+ + N2-(D-1,3-Dicarboxypropyl)-L-arginine <-> H+ + L-Arginine + NADPH + 2-Oxoglutarate
320. H2O + Acceptor + Formylmethanofuran <-> CO2 + Reduced acceptor + Methanofuran
321. Formylmethanofuran + 5,6,7,8-Tetrahydromethanopterin <-> Methanofuran + 5-Formyl-5,6,7,8-tetrahydromethanopterin
322. O2 + Hemoglobin <-> Oxyhemoglobin
323. Hemoglobin <-> Heme + Globin
324. ATP + 4-Amino-5-hydroxymethyl-2-methylpyrimidine <-> ADP + 4-Amino-2-methyl-5-phosphomethylpyrimidine
   hydroxymethylpyrimidine kinase (EC 2.7.1.49): Bacillus subtilis pdxK (P39610); Zea mays bth1 (Q2UVH9)
325. 4-Amino-5-hydroxymethyl-2-methylpyrimidine <-> Aminoimidazole ribotide
326. L-Malate <-> CO2 + L-Lactate
   Oxidoreductases (EC 1): Lactobacillus plantarum
   malolactic enzyme (EC 4.1.1.101): Oenococcus oeni mleA (Q48796)
   inhibitors (-): Citrate; D-Tartrate; Ethanol; Succinate
   cofactors: Mn2+; NAD+
327. ATP + Coenzyme A + L-Malate <-> ADP + Phosphate + L-Malyl-CoA
328. L-Malate <-> H2O + Fumarate
   fumarate hydratase (EC 4.2.1.2): Arabidopsis thaliana FUM1 (P93033), FUM2 (Q9FI53); Corynebacterium glutamicum fumC (Q8NRN8); Escherichia coli fumC (P05042), fumA (P0AC33), fumB (P14407), fumC (Q8FHA7), fumC (Q8X769); Helicobacter pylori; Homo sapiens FH (P07954); Mycobacterium bovis; Mycobacterium smegmatis; Mycobacterium tuberculosis fumC (P9WN93); Penicillium chrysogenum; Pisum sativum; Rattus norvegicus Fh (P14408); Saccharomyces cerevisiae FUM1 (P08417); Sus scrofa FH (P10173); Thermus thermophilus
   activators (+): Asparagine; Glucose 6-phosphate; Glutamine; Oxaloacetate; Pyruvate
   inhibitors (-): 2-Oxoglutarate; ADP; ATP; Acetyl-CoA; Citrate; Coenzyme A; D-Malate; D-Tartrate; GDP; GTP; Glucose 6-phosphate; Oxaloacetate; Phosphate; Phosphoenolpyruvate; Pyromellitate; Pyruvate; S-2,3-dicarboxyaziridine; Succinate; meso-Tartrate
   cofactors: [4Fe-4S] cluster
329. NADP+ + L-Malate <-> H+ + NADPH + Oxaloacetate
   malate dehydrogenase (NADP+) (EC 1.1.1.82): Glycine max P07591, P09856; Methanocaldococcus jannaschii comC (Q58820), mdh (Q60176); Methanothermus fervidus mdh (P16142); Pisum sativum P21528; Sorghum bicolor; Spinacia oleracea P07591, P09856, MDH (P52426); Zea mays P15719
   malate dehydrogenase [NAD(P)+] (EC 1.1.1.299): Methanothermobacter thermautotrophicus mdh (D9PVI7)
   malate dehydrogenase (EC 1.1.1.37): Corynebacterium glutamicum mdh (Q8NN33); Thermus thermophilus
   activators (+): Reduced thioredoxin
330. NAD+ + L-Malate <-> NADH + H+ + Oxaloacetate
   malate dehydrogenase (EC 1.1.1.37): Aquaspirillum arcticum mdh (Q9ZF99); Bos taurus MDH2 (Q32LG3); Comamonas testosteroni; Corynebacterium glutamicum mdh (Q8NN33); Cryptococcus neoformans; Echinococcus granulosus; Escherichia coli mdh (P61889); Helicobacter pylori; Homo sapiens MDH1 (P40925); Methanocaldococcus jannaschii comC (Q58820), mdh (Q60176); Methanospirillum hungatei Mhun_1155 (Q2FPC3); Methanothermobacter thermautotrophicus; Methanothermus fervidus mdh (P16142); Mycobacterium bovis mdh (A1KI28); Mycobacterium tuberculosis mdh (P9WK13); Pisum sativum; Plasmodium falciparum Q6VVP7; Saccharomyces cerevisiae MDH2 (P22133); Schistosoma mansoni P37227; Sphyraena idiastes cMDH-S (Q90YZ9); Spinacia oleracea; Sus scrofa MDH2 (P00346), MDH1 (P11708); Talaromyces emersonii mdh1 (Q8TG27), mdh1 (Q8X1C8); Thermosulfidibacter takaii mdh (A0A0S3QTC6); Thermus thermophilus mdh (P10584); Triticum aestivum Q6XEB8; Zea mays
   malate dehydrogenase (NADP+) (EC 1.1.1.82): Escherichia coli; Zea mays P15719
   malate dehydrogenase [NAD(P)+] (EC 1.1.1.299): Methanothermobacter thermautotrophicus mdh (D9PVI7)
   L-lactate dehydrogenase (EC 1.1.1.27): Geobacillus stearothermophilus; Homo sapiens
   inhibitors (-): 2-Oxoglutarate; ADP; Gossypol; Heparin; Hycanthone; Malate
331. Coenzyme A + L-Malate <-> H2O + Acetyl-CoA + Glyoxylate
   malate synthase (EC 2.3.3.9): Fomitopsis palustris; Helicobacter pylori
332. L-Malate + Acceptor <-> Oxaloacetate + Reduced acceptor
333. NAD+ + L-Malate <-> Pyruvate + NADH + H+ + CO2
   malate dehydrogenase (oxaloacetate-decarboxylating) (EC 1.1.1.38): Ascaris suum P27443; Escherichia coli maeA (P26616); Homo sapiens ME2 (P23368)
   malate dehydrogenase (decarboxylating) (EC 1.1.1.39): Ascaris suum; Homo sapiens ME2 (P23368); Lactobacillus plantarum; Lipomyces starkeyi; Pisum sativum; Solanum tuberosum P37221, P37225; Zea mays
   malate dehydrogenase (oxaloacetate-decarboxylating) (NADP+) (EC 1.1.1.40): Arabidopsis thaliana NADP-ME1 (O82191), NADP-ME4 (Q9CA83), NADP-ME2 (Q9LYG3), NADP-ME3 (Q9XGZ0); Homo sapiens ME1 (P48163), ME3 (Q16798); Sulfolobus solfataricus; Zea mays MOD1 (P16243)
   activators (+): Coenzyme A; Fumarate; Mg2+; Mn2+
   inhibitors (-): ATP
   cofactors: Mg2+; Mn2+; MnCl2
334. NADP+ + L-Malate <-> Pyruvate + H+ + NADPH + CO2
   malate dehydrogenase (oxaloacetate-decarboxylating) (NADP+) (EC 1.1.1.40): Amaranthus retroflexus; Amaranthus tricolor; Anas platyrhynchos ME1 (P28227); Arabidopsis thaliana NADP-ME1 (O82191), NADP-ME4 (Q9CA83), NADP-ME2 (Q9LYG3), NADP-ME3 (Q9XGZ0); Columba livia ME1 (P40927); Digitaria sanguinalis; Eleusine indica; Escherichia coli maeB (P76558); Homo sapiens ME2 (P23368), ME1 (P48163), ME3 (Q16798); Miscanthus sinensis; Nicotiana tabacum; Oryza sativa ME6 (P43279); Portulaca oleracea; Rattus norvegicus Me2 (D3ZJH9); Ricinus communis; Saccharum officinarum; Sedum spectabile; Setaria viridis; Sorghum bicolor; Sulfolobus solfataricus; Zea mays MOD1 (P16243)
   malate dehydrogenase (oxaloacetate-decarboxylating) (EC 1.1.1.38): Escherichia coli maeA (P26616); Homo sapiens ME2 (P23368)
   malate dehydrogenase (decarboxylating) (EC 1.1.1.39): Homo sapiens; Lipomyces starkeyi; Solanum tuberosum P37221, P37225
   isocitrate dehydrogenase (NADP+) (EC 1.1.1.42): Escherichia coli icd (P08200)
   activators (+): Fumarate; Mg2+; Mn2+
   inhibitors (-): 2-Oxoglutarate; AMP; ATP; Adenosine 2'-phosphate; Ba2+; Be2+; Ca2+; Cd2+; Co2+; Cu2+; Hg2+; Ni2+; Oxaloacetate; Strontium; Zn2+
   cofactors: Ammonium sulfate; Cd2+; Co2+; Mg2+; Mn2+
335. L-Malate + Succinyl-CoA <-> Succinate + L-Malyl-CoA
336. L-Ascorbate + Violaxanthin <-> H2O + L-Dehydroascorbate + Antheraxanthin
   violaxanthin de-epoxidase (EC 1.23.5.1): Mantoniella squamata; Spinacia oleracea VDE1 (Q9SM43); Triticum aestivum WVDE (Q9AU61)
   activators (+): 1,2-Diacyl-3-beta-D-galactosyl-sn-glycerol; 1,2-Dilinoleoyl-sn-glycero-3-phosphatidylethanolamine; 1,2-Dioleoyl-sn-glycero-3-phosphoethanolamine; Phosphatidylethanolamine
337. Violaxanthin <-> Neoxanthin
338. NADP+ + Testosterone <-> H+ + NADPH + Androst-4-ene-3,17-dione
   testosterone 17beta-dehydrogenase (NADP+) (EC 1.1.1.64): Homo sapiens AKR1C3 (P42330), AKR1C2 (P52895); Mus musculus Akr1c21 (Q91WR5); Rattus norvegicus Akr1c1 (Q3MHS3)
   alcohol dehydrogenase (NADP+) (EC 1.1.1.2): Cavia porcellus
   3alpha-hydroxysteroid dehydrogenase (A-specific) (EC 1.1.1.213): Homo sapiens AKR1C2 (P52895)
   carbonyl reductase (NADPH) (EC 1.1.1.184): Oryctolagus cuniculus
   inhibitors (-): EM-1404; Hexestrol; Indomethacin; N-(4-Chlorobenzoyl)-melatonin
339. NAD+ + Testosterone <-> NADH + H+ + Androst-4-ene-3,17-dione
   3(or 17)beta-hydroxysteroid dehydrogenase (EC 1.1.1.51): Homo sapiens HSD17B10 (Q99714); Rattus norvegicus Akr1c12 (Q2MHD9)
   3alpha(17beta)-hydroxysteroid dehydrogenase (NAD+) (EC 1.1.1.239): Cavia porcellus; Mesocricetus auratus
   estradiol 17beta-dehydrogenase (EC 1.1.1.62): Homo sapiens; Mus musculus Hsd17b8 (P50171); Rattus norvegicus Akr1c1 (Q3MHS3)
   3alpha-hydroxysteroid 3-dehydrogenase (EC 1.1.1.357): Homo sapiens AKR1C2 (P52895)
   inhibitors (-): Triton X-100
340. FAD + 3-Methylbutanoyl-CoA <-> FADH2 + 3-Methylcrotonyl-CoA
   isovaleryl-CoA dehydrogenase (EC 1.3.8.4): Homo sapiens IVD (P26440); Rattus norvegicus Ivd (P12007)
   activators (+): Electron-transferring flavoprotein; Phenazine methosulfate
341. GTP + (2S)-2-Phospholactate <-> Diphosphate + (2S)-Lactyl-2-diphospho-5'-guanosine
   2-phospho-L-lactate guanylyltransferase (EC 2.7.7.68): Methanocaldococcus jannaschii cofC (Q58297), cobY (Q58517)
342. S-Adenosyl-L-methionine + 3,4-Dihydroxy-trans-cinnamate <-> S-Adenosyl-L-homocysteine + Ferulate
343. ATP + Coenzyme A + 3,4-Dihydroxy-trans-cinnamate <-> Diphosphate + AMP + Caffeoyl-CoA
   4-coumarate---CoA ligase (EC 6.2.1.12): Arabidopsis thaliana 4CL1 (Q42524), 4CL2 (Q9S725), 4CL3 (Q9S777)
344. H+ + NADPH + O2 + Estradiol-17beta <-> H2O + NADP+ + Estriol
   unspecific monooxygenase (EC 1.14.14.1): Homo sapiens CYP1A2 (P05177), CYP3A4 (P08684)
345. NADP+ + Estradiol-17beta <-> H+ + NADPH + Estrone
   With NAD(+) or NADP(+) as acceptor (EC 1.1.1): Mus musculus Akr1c21 (Q91WR5)
   estradiol 17beta-dehydrogenase (EC 1.1.1.62): Gallus gallus; Homo sapiens HSD17B1 (P14061), HSD17B7 (P56937), HSD17B12 (Q53GQ0); Rattus norvegicus Akr1c1 (Q3MHS3)
346. NAD+ + Estradiol-17beta <-> NADH + H+ + Estrone
   3(or 17)beta-hydroxysteroid dehydrogenase (EC 1.1.1.51): Homo sapiens HSD17B10 (Q99714); Rattus norvegicus Akr1c12 (Q2MHD9)
   3alpha(17beta)-hydroxysteroid dehydrogenase (NAD+) (EC 1.1.1.239): Mesocricetus auratus
   estradiol 17beta-dehydrogenase (EC 1.1.1.62): Homo sapiens; Mus musculus Hsd17b8 (P50171)
   3beta(or 20alpha)-hydroxysteroid dehydrogenase (EC 1.1.1.210): Homo sapiens AKR1D1 (P51857)
   3alpha-hydroxysteroid 3-dehydrogenase (EC 1.1.1.357): Homo sapiens
347. NADP+ + D-Ribitol 5-phosphate <-> H+ + NADPH + D-Ribulose 5-phosphate
   ribitol-5-phosphate 2-dehydrogenase (NADP+) (EC 1.1.1.405): Haemophilus influenzae bcs1 (Q48230); Staphylococcus aureus tarJ' (Q2G1C4), tarI' (Q2G2C4)
   activators (+): CTP
348. NAD+ + D-Ribitol 5-phosphate <-> NADH + H+ + D-Ribulose 5-phosphate
   ribitol-5-phosphate 2-dehydrogenase (EC 1.1.1.137): Lactobacillus casei
349. CTP + D-Ribitol 5-phosphate <-> Diphosphate + CDPribitol
   D-ribitol-5-phosphate cytidylyltransferase (EC 2.7.7.40): Haemophilus influenzae bcs1 (Q48230); Staphylococcus aureus tarJ' (Q2G1C4), tarI' (Q2G2C4)
350. Coenzyme A + Apo-[acyl-carrier protein] <-> Adenosine 3',5'-bisphosphate + Holo-[acyl-carrier protein]
   holo-[acyl-carrier-protein] synthase (EC 2.7.8.7): Bacillus subtilis acpS (P96618); Saccharomyces cerevisiae LYS2 (P07702), LYS5 (P50113)
351. H+ + NADPH + O2 + FAD + Styrene <-> H2O + NADP+ + FADH2 + Styrene oxide
352. (+)-Bornyl-diphosphate <-> Geranyl diphosphate
   bornyl diphosphate synthase (EC 5.5.1.8): Salvia officinalis O81192
   cofactors: Mg2+
353. GMP + Coenzyme B12 <-> Adenosine-GDP-cobinamide + alpha-Ribazole
   adenosylcobinamide-GDP ribazoletransferase (EC 2.7.8.26): Pseudomonas denitrificans cobV (P29936)
354. FAD + Myristoyl-CoA <-> FADH2 + trans-Tetradec-2-enoyl-CoA
   long-chain-acyl-CoA dehydrogenase (EC 1.3.8.8): Homo sapiens ACADM (P11310); Rattus norvegicus Acadl (P15650)
   activators (+): Electron-transferring flavoprotein; Phenazine methosulfate
355. Acetyl-CoA + Myristoyl-CoA <-> Coenzyme A + 3-Oxopalmitoyl-CoA
   acetyl-CoA C-acyltransferase (EC 2.3.1.16): Helianthus annuus Q6W6X6; Rattus norvegicus Acaa1b (P07871), Scp2 (P11915), Acaa1a (P21775)
356. NADP+ + Myristoyl-CoA <-> H+ + NADPH + trans-Tetradec-2-enoyl-CoA
   enoyl-[acyl-carrier-protein] reductase (NADPH) (EC 1.3.1.104): Homo sapiens MECR (Q9BV79)
357. Thymidine + Base <-> Thymine + 2-Deoxy-D-ribosyl-base
358. NAD+ + cis-1,2-Dihydroxy-4-methylcyclohexa-3,5-diene-1-carboxylate <-> NADH + H+ + CO2 + 4-Methylcatechol
359. NADP+ + cis-1,2-Dihydroxy-4-methylcyclohexa-3,5-diene-1-carboxylate <-> H+ + NADPH + CO2 + 4-Methylcatechol
360. Fe2+ + Protoporphyrin <-> 2 H+ + Heme
   ferrochelatase (EC 4.99.1.1): Bos taurus FECH (P22600); Gallus gallus; Homo sapiens FECH (P22830); Pisum sativum; Rattus norvegicus; Xenopus laevis
   inhibitors (-): Zn2+
361. ATP + H2O + Mg2+ + Protoporphyrin <-> ADP + Phosphate + 2 H+ + Magnesium protoporphyrin
   magnesium chelatase (EC 6.6.1.1): Synechocystis sp. chlI (P51634), chlD (P72772), chlH (P73020)
362. NADP+ + Prostaglandin F2alpha <-> H+ + NADPH + Prostaglandin E2
   carbonyl reductase (NADPH) (EC 1.1.1.184): Gallus gallus; Homo sapiens CBR3 (O75828), CBR1 (P16152); Mus musculus Cbr1 (P48758)
363. ADP + myo-Inositol hexakisphosphate <-> ATP + 1D-myo-Inositol 1,3,4,5,6-pentakisphosphate
   inositol-pentakisphosphate 2-kinase (EC 2.7.1.158): Homo sapiens IPPK (Q9H8X2)
364. H2O + myo-Inositol hexakisphosphate <-> Phosphate + Inositol 1,2,3,4,5-pentakisphosphate
365. H2O + myo-Inositol hexakisphosphate <-> Phosphate + D-myo-Inositol 1,2,4,5,6-pentakisphosphate
   3-phytase (EC 3.1.3.8): Bacillus subtilis
   multiple inositol-polyphosphate phosphatase (EC 3.1.3.62): Gallus gallus MINPP1 (F1NPQ2); Homo sapiens MINPP1 (Q9UNW1)
366. H2O + Inosine 5'-tetraphosphate <-> Phosphate + ITP
367. Orotidine 5'-phosphate <-> CO2 + UMP
   orotidine-5'-phosphate decarboxylase (EC 4.1.1.23): Escherichia coli pyrF (P08244); Rattus norvegicus; Saccharomyces cerevisiae URA3 (P03962)
   inhibitors (-): 1-Ribosyloxipurinol 5'-phosphate; 3-Ribosylxanthine 5'-phosphate; 6-Azauridine 5'-phosphate; 6-Hydroxyuridine-5'-phosphate; 7-Ribosyloxipurinol 5'-phosphate; XMP
368. Diphosphate + Orotidine 5'-phosphate <-> 5-Phospho-alpha-D-ribose 1-diphosphate + Orotate
   orotate phosphoribosyltransferase (EC 2.4.2.10): Phaseolus vulgaris; Saccharomyces cerevisiae; Salmonella typhimurium pyrE (P08870)
   activators (+): Mg2+
   inhibitors (-): Anthranilate; Arabinose 5-phosphate; Dihydroorotate; Erythrose-4-phosphate; Fructose 1-phosphate; Fructose 6-phosphate; Nicotinate; Phosphate; Ribose 5-phosphate
369. NAD+ + p-Cumic alcohol <-> NADH + H+ + p-Cumic aldehyde
370. 2 Reduced glutathione + Lipid hydroperoxide <-> 2 H2O + Oxidized glutathione + Lipid
371. NAD+ + (3S,4R)-3,4-Dihydroxycyclohexa-1,5-diene-1,4-dicarboxylate <-> NADH + H+ + CO2 + 3,4-Dihydroxybenzoate
372. H2O + Adenosine 5'-tetraphosphate <-> ATP + Phosphate
373. ATP + L-Glutamate + tRNA(Glu) <-> Diphosphate + AMP + L-Glutamyl-tRNA(Glu)
   glutamate---tRNA ligase (EC 6.1.1.17): Bacillus subtilis gltX (P22250); Escherichia coli glnS (P00962), gltX (P04805); Saccharomyces cerevisiae GUS1 (P46655), MSE1 (P48525); Thermosynechococcus elongatus gltX (Q8DLI5); Thermus thermophilus gltX (P27000)
   Ligases forming aminoacyl-tRNA and related compounds (EC 6.1.1): Escherichia coli
   activators (+): Regulatory factor beta
   inhibitors (-): Glutamol-AMP
   cofactors: Zn2+
374. PQQ + Quinate <-> 3-Dehydroquinate + PQQH2
375. Sulfur + Donor <-> Hydrogen sulfide + Oxidized donor
376. n UDP-D-galacturonate <-> n UDP + Pectin
377. 2-Oxohept-3-enedioate <-> 2-Hydroxyhepta-2,4-dienedioate
   2-hydroxymuconate tautomerase (EC 5.3.2.6): Bacillus subtilis ywhB (P70994)
378. H2O + 2-Oxohept-3-enedioate <-> 2,4-Dihydroxyhept-2-enedioate
379. 4-Carboxy-4-hydroxy-2-oxoadipate <-> H2O + (E)-4-Oxobut-1-ene-1,2,4-tricarboxylate
380. 4-Carboxy-4-hydroxy-2-oxoadipate <-> Pyruvate + Oxaloacetate
   4-hydroxy-4-methyl-2-oxoglutarate aldolase (EC 4.1.3.17): Pseudomonas putida Pput_1361 (A5W059)
   cofactors: Mg2+; Mn2+
381. Nicotinate D-ribonucleotide + Dimethylbenzimidazole <-> Nicotinate + N1-(5-Phospho-alpha-D-ribosyl)-5,6-dimethylbenzimidazole
   nicotinate-nucleotide---dimethylbenzimidazole phosphoribosyltransferase (EC 2.4.2.21): Pseudomonas denitrificans cobU (P29935)
382. NAD+ + Ribitol <-> NADH + H+ + D-Ribulose
   L-iditol 2-dehydrogenase (EC 1.1.1.14): Bos taurus SORD (Q58D31); Oryctolagus cuniculus; Ovis aries SORD (P07846)
   activators (+): NaCl
383. H2O + beta-D-Glucuronide <-> Alcohol + D-Glucuronate
384. NADP+ + Codeine <-> H+ + NADPH + 7,8-Didehydro-4,5-epoxy-3-methoxy-17-methoxy-(5_)-morphinan-6-one
   morphine 6-dehydrogenase (EC 1.1.1.218): Cavia porcellus
385. N-Dimethyl-2-aminoethylphosphonate + Activated methyl group <-> N-Trimethyl-2-aminoethylphosphonate
386. ATP + Coenzyme A + Citrate <-> ADP + Phosphate + (3S)-Citryl-CoA
387. Citrate <-> H2O + cis-Aconitate
   aconitate hydratase (EC 4.2.1.3): Bacillus cereus; Bos taurus; Escherichia coli acnA (P25516), acnB (P36683); Helicobacter pylori; Rattus norvegicus Aco1 (Q63270), Aco2 (Q9ER34); Sulfolobus acidocaldarius aceA (Q4J6V4), acnA (Q4J9H0); Trypanosoma brucei brucei ACO (Q9NJQ8)
   inhibitors (-): Fluorocitrate; Tricarballylate; trans-Aconitate
   cofactors: [4Fe-4S] cluster
388. Coenzyme A + Citrate <-> H2O + Acetyl-CoA + Oxaloacetate
   homocitrate synthase (EC 2.3.3.14): Azotobacter vinelandii nifV (P05342); Saccharomyces cerevisiae LYS20 (P48570), LYS21 (Q12122)
   citrate (Si)-synthase (EC 2.3.3.1): Bos taurus CS (Q29RK1); Escherichia coli gltA (P0ABH7); Gallus gallus CS (P23007); Rattus norvegicus Cs (Q8VHF5); Saccharomyces cerevisiae CIT1 (P00890), CIT3 (P43635); Sus scrofa CS (P00889); Talaromyces trachyspermus; Teladorsagia circumcincta; Thermus thermophilus lys20 (O87198)
   citrate synthase (unknown stereospecificity) (EC 2.3.3.16): Acinetobacter calcoaceticus (subsp. anitratus) gltA (P20902); Arthrobacter sp. gltA (O34002); Azotobacter vinelandii; Bacillus subtilis citZ (P39120); Escherichia coli gltA (P0ABH7); Halobacterium volcanii citZ (D4GS06); Helicobacter pylori; Mycobacterium bovis; Mycobacterium smegmatis; Mycobacterium tuberculosis; Thermosulfidibacter takaii gltA (A0A0S3QTD0)
   citrate (Re)-synthase (EC 2.3.3.3): Clostridium kluyveri CKL_0973 (A5N6T4); Dehalococcoides mccartyi cbdbA1708 (P0DO96)
   activators (+): AMP; K+; KCl
   inhibitors (-): 2-Oxoglutarate; ADP; AMP; ATP; NADH; Propanoyl-CoA; Succinyl-CoA; p-Chloromercuribenzoate
   cofactors: Mn2+
389. Citrate <-> Isocitrate
   aconitate hydratase (EC 4.2.1.3): Rattus norvegicus; Sulfolobus acidocaldarius aceA (Q4J6V4), acnA (Q4J9H0); Teladorsagia circumcincta
390. ATP + Coenzyme A + Citrate <-> ADP + Phosphate + Acetyl-CoA + Oxaloacetate
   ATP citrate synthase (EC 2.3.3.8): Homo sapiens